MNXR105532: Amino Acid-Polyamine-Organocation (APC)

Reaction: L-glutamine (MNXM37) [side 1] + L-tyrosine (MNXM76) [side 2] = L-glutamine (MNXM37) [side 2] + L-tyrosine (MNXM76) [side 1]
Mass and charge balanced. Transport between compartments.
Compounds:
- L-glutamine (MNXM37; chebi:58359), C5H10N2O3, charge 0, SMILES NC(=O)CC[C@H]([NH3+])C(=O)[O-]
- L-tyrosine (MNXM76; chebi:58315), C9H11NO3, charge 0, SMILES [NH3+][C@@H](CC1=CC=C(O)C=C1)C(=O)[O-]
EC numbers: 2.A.3.8.1

The same reaction in each source database:
- BiGG r1576 (Amino Acid-Polyamine-Organocation (APC)): L-Glutamine [cytosol] + L-Tyrosine [extracellular] = L-Tyrosine [cytosol] + L-Glutamine [extracellular]
- VMH r1576: L-glutamine [extracellular] + L-tyrosine [cytosol] => L-glutamine [cytosol] + L-tyrosine [extracellular]
